ATP synthase protein 8 (gene ATP8, UniProt Q45MQ1, BMDBP00723)

Organism: Bos taurus
Type: enzyme
General function: Involved in hydrogen ion transmembrane transporter acti
Specific function: Mitochondrial membrane ATP synthase (F(1)F(0) ATP synthase or Complex V) produces ATP from ADP in the presence of a proton gradient across the membrane which is generated by electron transport complexes of the respiratory chain. F-type ATPases consist of two structural domains, F(1) - containing the extramembraneous catalytic core and F(0) - containing the membrane proton channel, linked together by a central stalk and a peripheral stalk. During catalysis, ATP synthesis in the catalytic domain of F(1) is coupled via a rotary mechanism of the central stalk subunits to proton translocation. Part of the complex F(0) domain. Minor subunit located with subunit a in the membrane.

Associated metabolites
Hydrogen